ModelSEED biochemistry: compounds

Deinoxanthin (cpd15063): formula C40H54O3, charge 0, mass 582.0; SMILES CC1=C(/C=C/C(C)=C/C=C/C(C)=C/C=C/C=C(C)/C=C/C=C(C)/C=C/C=C(C)/C=C/CC(C)(C)O)C(C)(C)[C@H](O)CC1=O; InChIKey GJFBHWJTMDTLNX-UWCSZFODSA-N; KEGG C16347; reaction: Myxocoxanthin => Deinoxanthin (rxn07652)
Pelargonidin 3-O-beta-D-glucoside 5-O-(6-coumaroyl-beta-D-glucoside) (cpd15065): formula C36H36O17, charge 0, mass 739.0; SMILES O=C1C=CC(=C2Oc3cc(O)cc(O[C@@H]4O[C@H](C[O+]=C([O-])C=Cc5ccc(O)cc5)[C@@H](O)[C@H](O)[C@H]4O)c3C=C2O[C@@H]2O[C@H](CO)[C@@H](O)[C@H](O)[C@H]2O)C=C1; InChIKey GBDTYZCMNRLPES-AQAMAIGXSA-N; KEGG C16349; reaction: 4-Coumaroyl-CoA + Pelargonin <=> CoA + Pelargonidin 3-O-beta-D-glucoside 5-O-(6-coumaroyl-beta-D-glucoside) (rxn07670)
Cyanidin 3-O-beta-D-glucoside 5-O-(6-coumaroyl-beta-D-glucoside) (cpd15066): formula C36H36O18, charge 0, mass 755.0; SMILES O=C(C=Cc1ccc(O)cc1)OC[C@H]1O[C@@H](Oc2cc([O-])cc3[o+]c(-c4ccc(O)c(O)c4)c(O[C@@H]4O[C@H](CO)[C@@H](O)[C@H](O)[C@H]4O)cc23)[C@H](O)[C@@H](O)[C@@H]1O; InChIKey NHTJKRAGLGHCLR-AQAMAIGXSA-N; KEGG C16350; reaction: 4-Coumaroyl-CoA + Cyanin <=> CoA + Cyanidin 3-O-beta-D-glucoside 5-O-(6-coumaroyl-beta-D-glucoside) (rxn07672)
Delphinidin 3-O-beta-D-glucoside 5-O-(6-coumaroyl-beta-D-glucoside) (cpd15067): formula C36H36O19, charge 0, mass 770.0; SMILES O=C(C=Cc1ccc(O)cc1)OC[C@H]1O[C@@H](Oc2cc([O-])cc3[o+]c(-c4cc(O)c(O)c(O)c4)c(O[C@@H]4O[C@H](CO)[C@@H](O)[C@H](O)[C@H]4O)cc23)[C@H](O)[C@@H](O)[C@@H]1O; InChIKey QBLJGCXJENARAY-QHVGLBQHSA-N; KEGG C16351; reaction: 4-Coumaroyl-CoA + Delphin <=> CoA + Delphinidin 3-O-beta-D-glucoside 5-O-(6-coumaroyl-beta-D-glucoside) (rxn07673)
7-Methyluric acid (cpd15071): formula C6H6N4O3, charge 0, mass 182.0; SMILES Cn1c(=O)[nH]c2[nH]c(=O)[nH]c(=O)c21; InChIKey YHNNPKUFPWLTOP-UHFFFAOYSA-N; synonyms 7-methylurate; KEGG C16355; MetaCyc CPD-12481; reaction: H2O + O2 + 7-Methylxanthine => H2O2 + 7-Methyluric acid (rxn07769)
3,7-Dimethyluric acid (cpd15076): formula C7H8N4O3, charge 0, mass 196.0; SMILES Cn1c(=O)[nH]c(=O)c2c1[nH]c(=O)n2C; InChIKey HMLZLHKHNBLLJD-UHFFFAOYSA-N; synonyms 3,7-dimethylurate; KEGG C16360; MetaCyc CPD-12482; reaction: H2O + O2 + Theobromine => H2O2 + 3,7-Dimethyluric acid (rxn07768)
AAMU (cpd15082): formula C7H10N4O3, charge 0, mass 198.0; SMILES CC(=O)Nc1c(N)[nH]c(=O)n(C)c1=O; InChIKey POQOTWQIYYNXAT-UHFFFAOYSA-N; synonyms 5-Acetylamino-6-amino-3-methyluracil; KEGG C16366; reaction: AAMU => AFMU (rxn07731)
Delphinidin 3-O-(6-caffeoyl-beta-D-glucoside) (cpd15083): formula C30H26O15, charge 0, mass 624.0; SMILES O=C(C=Cc1ccc(O)c(O)c1)OC[C@H]1O[C@@H](OC2=Cc3c(O)cc(O)cc3OC2=C2C=C(O)C(=O)C(=O)C2)[C@H](O)[C@@H](O)[C@@H]1O; InChIKey SAQIIFYENULVDL-LHRGPQAGSA-N; KEGG C16367; reaction: Caffeoyl-CoA + Mirtillin <=> CoA + Delphinidin 3-O-(6-caffeoyl-beta-D-glucoside) (rxn07716)
Pelargonidin 3-(6-p-coumaroyl)glucoside (cpd15084): formula C30H26O12, charge 0, mass 577.0; SMILES O=C(C=Cc1ccc(O)cc1)OC[C@H]1O[C@@H](Oc2cc3c(=O)cc(O)cc-3oc2-c2ccc(O)cc2)[C@H](O)[C@@H](O)[C@@H]1O; InChIKey GECXRJRBKBLJAJ-SHPGVJHPSA-N; KEGG C16368; reaction: 4-Coumaroyl-CoA + Pelargonidin 3-glucoside <=> CoA + Pelargonidin 3-(6-p-coumaroyl)glucoside (rxn07717)
Cyanidin 3-(6-p-caffeoyl)glucoside (cpd15085): formula C30H26O14, charge 0, mass 609.0; SMILES O=c1cc(O)cc2oc(-c3ccc(O)c(O)c3)c(O[C@@H]3O[C@H](C[O+]=C([O-])C=Cc4ccc(O)c(O)c4)[C@@H](O)[C@H](O)[C@H]3O)cc1-2; InChIKey RTVUMLBJQCCROY-SHPGVJHPSA-N; synonyms cyanidin 3-O-[6"-O-(caffeoyl)] glucoside; cyanidin 3-O-beta-D-caffeoylglucoside; KEGG C16369; MetaCyc CPD-18098; reaction: Caffeoyl-CoA + Cyanidin 3-O-glucoside <=> CoA + Cyanidin 3-(6-p-caffeoyl)glucoside (rxn07718)
Delphinidin 3-(6-p-coumaroyl)glucoside (cpd15086): formula C30H26O14, charge 0, mass 608.0; SMILES O=C(C=Cc1ccc(O)cc1)OC[C@H]1O[C@@H](OC2=Cc3c(O)cc(O)cc3OC2=C2C=C(O)C(=O)C(=O)C2)[C@H](O)[C@@H](O)[C@@H]1O; InChIKey HUDIURGATJMZLH-LHRGPQAGSA-N; KEGG C16370; reaction: 4-Coumaroyl-CoA + Mirtillin <=> CoA + Delphinidin 3-(6-p-coumaroyl)glucoside (rxn07719)
Pelargonidin 3-glucoside 5-caffeoylglucoside (cpd15087): formula C36H36O18, charge 0, mass 755.0; SMILES O=C1C=CC(=C2Oc3cc(O)cc(O[C@@H]4O[C@H](C[O+]=C([O-])C=Cc5ccc(O)c(O)c5)[C@@H](O)[C@H](O)[C@H]4O)c3C=C2O[C@@H]2O[C@H](CO)[C@@H](O)[C@H](O)[C@H]2O)C=C1; InChIKey XVAALFVCJHPAIQ-AQAMAIGXSA-N; KEGG C16371; reaction: Caffeoyl-CoA + Pelargonin <=> CoA + Pelargonidin 3-glucoside 5-caffeoylglucoside (rxn07720)
Cyanidin 3-glucoside 5-caffeoylglucoside (cpd15088): formula C36H36O19, charge 0, mass 771.0; SMILES O=C(C=Cc1ccc(O)c(O)c1)OC[C@H]1O[C@@H](Oc2cc([O-])cc3[o+]c(-c4ccc(O)c(O)c4)c(O[C@@H]4O[C@H](CO)[C@@H](O)[C@H](O)[C@H]4O)cc23)[C@H](O)[C@@H](O)[C@@H]1O; InChIKey DBWNTBWELCRVQD-AQAMAIGXSA-N; KEGG C16372; reaction: Caffeoyl-CoA + Cyanin <=> CoA + Cyanidin 3-glucoside 5-caffeoylglucoside (rxn07721)
Cyanidin-3-O-(6''-O-malonyl-2''-O-glucuronyl)glucoside (cpd15089): formula C30H28O20, charge -2, mass 707.0; SMILES O=C([O-])CC(=O)OC[C@H]1O[C@@H](Oc2cc3c([O-])cc(O)cc3[o+]c2-c2ccc(O)c(O)c2)[C@H](O[C@@H]2O[C@H](C(=O)[O-])[C@@H](O)[C@H](O)[C@H]2O)[C@@H](O)[C@@H]1O; InChIKey QOHDMYMGZLODBT-HMYIHKNWSA-L; KEGG C16373; reaction: UDPglucuronate + Cyanidin-3-(6'-malonylglucoside) <=> UDP + H+ + Cyanidin-3-O-(6''-O-malonyl-2''-O-glucuronyl)glucoside (rxn07722)
4-Amino-6-hydroxylamino-3-methyl-2-nitrophenol (cpd15120): formula C7H9N3O4, charge 0, mass 199.0; SMILES Cc1c(N)cc(NO)c(O)c1[N+](=O)[O-]; InChIKey FKJGBYBJSUZHRW-UHFFFAOYSA-N; synonyms 2-Amino-5-hydroxyl-4-hydroxylamino-6-nitrotoluene; KEGG C16414; reaction: 2,4-Dihydroxylamino-6-nitrotoluene <=> 4-Amino-6-hydroxylamino-3-methyl-2-nitrophenol (rxn07838)
Pinobanksin 3-O-acetate (cpd15124): formula C17H14O6, charge 0, mass 314.0; SMILES CC(=O)O[C@H]1C(=O)c2c(O)cc(O)cc2O[C@@H]1c1ccccc1; InChIKey BJYHZSNSMVEQEH-SJORKVTESA-N; KEGG C16418; reaction: Pinobanksin => Pinobanksin 3-O-acetate (rxn07818)
4-Acetamido-2-amino-6-nitrotoluene (cpd15126): formula C9H11N3O3, charge 0, mass 209.0; SMILES CC(=O)Nc1cc(N)c(C)c([N+](=O)[O-])c1; InChIKey VVBFFAYCAFLAAG-UHFFFAOYSA-N; KEGG C16420; reaction: Acetyl-CoA + 2,4-Diamino-6-nitrotoluene <=> CoA + 4-Acetamido-2-amino-6-nitrotoluene (rxn07826)
AI-2 (cpd15127): formula C5H10BO7, charge -1, mass 193.0; SMILES C[C@]12OC[C@H](O)[C@@]1(O)O[B-](O)(O)O2; InChIKey ACKRRKSNOOISSG-VPENINKCSA-N; synonyms (2S,4S)-2-methyl-2,3,3,4-tetrahydroxytetrahydrofuran-borate; (S)-THMF-borate; AI-2 (vibrio); Autoinducer 2; auto inducer 2; autoinducer-2 (vibrio); KEGG C16421; MetaCyc CPD-10777; reaction: (2S,4S)-2-methyl-2,3,3,4-tetrahydroxytetrahydrofuran + tetrahydroxoborate => 2 H2O + AI-2 (rxn20810)
5-Hydroxyectoine (cpd15137): formula C6H10N2O3, charge 0, mass 158.0; SMILES CC1=[NH+]C[C@H](O)[C@@H](C(=O)[O-])N1; InChIKey KIIBBJKLKFTNQO-WHFBIAKZSA-N; synonyms (5S,6S)-5-hydroxy-2-methyl-1,4,5,6-tetrahydropyrimidin-1-ium-6-carboxylate; KEGG C16432; MetaCyc CPD-19755; ChEBI 85413; reaction: O2 + 2-Oxoglutarate + Ectoine => CO2 + Succinate + 5-Hydroxyectoine (rxn07840)
Asbestos (cpd15146): KEGG C16442
trans-Zeatin-7-beta-D-glucoside (cpd15147): formula C16H23N5O6, charge 0, mass 381.0; SMILES C/C(=C\CNc1ncnc2ncn([C@@H]3O[C@H](CO)[C@@H](O)[C@H](O)[C@H]3O)c12)CO; InChIKey HTDHRCLVWUEXIS-HNVSNYHQSA-N; KEGG C16443; reaction: UDP-glucose + Zeatin <=> UDP + H+ + trans-Zeatin-7-beta-D-glucoside (rxn07864)
Benzidine (cpd15148): formula C12H12N2, charge 0, mass 184.0; SMILES Nc1ccc(-c2ccc(N)cc2)cc1; InChIKey HFACYLZERDEVSX-UHFFFAOYSA-N; KEGG C16444
Chlornaphazine (cpd15150): formula C14H15Cl2N, charge 0, mass 267.0; SMILES ClCCN(CCCl)c1ccc2ccccc2c1; InChIKey XCDXSSFOJZZGQC-UHFFFAOYSA-N; synonyms N,N-Bis(2-chloroethyl)-2-naphthylamine; KEGG C16446
1,3-Butadiene (cpd15154): formula C4H6, charge 0, mass 54.0; SMILES C=CC=C; InChIKey KAKZBPTYRLMSJV-UHFFFAOYSA-N; synonyms butadiene; divinyl; KEGG C16450; MetaCyc BUTADIENE
Coal-tar pitches (cpd15155): synonyms Coal-tar pitch; KEGG C16451
NNN (cpd15156): formula C9H11N3O, charge 0, mass 177.0; SMILES O=NN1CCCC1c1cccnc1; InChIKey XKABJYQDMJTNGQ-UHFFFAOYSA-N; synonyms N'-nitrosonornicotine; N'-Nitrosonornicotine; KEGG C16452; MetaCyc CPD-22875
Radon-222 (cpd15158): formula Rn, charge 0, mass 1.0; SMILES [Rn]; InChIKey SYUHGPGVQRZVTB-UHFFFAOYSA-N; KEGG C16454
Radium-224 (cpd15159): formula H2Ra, charge 0, mass 1.0; SMILES [228RaH2]; InChIKey DQXWBJUMYKQGMA-AEAMRFAVSA-N; synonyms Radium-226; Radium-228; KEGG C16455, C16456, C16457
Radium-226 (cpd15160): formula Ra, charge -2, mass 1.0
Radium-228 (cpd15161): formula Ra, charge -2, mass 1.0
Shale oils (cpd15162): synonyms Oil shale; oil shale; KEGG C16458
Quartz (cpd15163): formula O2Si, charge 0, mass 60.0; synonyms Crystalline silica; KEGG C16459
Beryllium (cpd15164): formula H2Be, charge 0, mass 1.0; SMILES [BeH2]; InChIKey RWASOQSEFLDYLC-UHFFFAOYSA-N; KEGG C16460
Astaxanthin diester (cpd15190): formula C42H50O6R2, charge 0, mass 652.0; SMILES *C(=O)O[C@H]1CC(C)(C)C(/C=C/C(C)=C/C=C/C(C)=C/C=C/C=C(C)/C=C/C=C(C)/C=C/C2=C(C)C(=O)[C@@H](OC(*)=O)CC2(C)C)=C(C)C1=O; KEGG C16486; reaction: Astaxanthin <=> Astaxanthin diester (rxn07891)
2-Hydroxy-hexadecanal (cpd15197): formula C16H32O2, charge 0, mass 256.0; BiGG 2hhxdal; reaction: Phytosphingosine 1-phosphate <=> H+ + Phosphoethanolamine + 2-Hydroxy-hexadecanal (rxn09581)
P1-(5'-adenosyl),P4-(5'-guanosyl) tetraphosphate (cpd15218): formula C20H24N10O20P4, charge -4, mass 848.0; BiGG ap4g; reaction: ADP + GTP + H+ <=> Phosphate + P1-(5'-adenosyl),P4-(5'-guanosyl) tetraphosphate (rxn09565)
Ceramide-2' Sphinganine:n-C24:0OH) (cpd15222): formula C42H85NO4, charge 0, mass 667.0; synonyms Ceramide-2' (Sphinganine:n-C24:0OH); reaction: NADPH + O2 + H+ + Ceramide-1 Sphinganine:n-C24:0) <=> H2O + NADP + Ceramide-2' Sphinganine:n-C24:0OH) (rxn09605)
Ceramide-2' Sphinganine:n-C26:0OH) (cpd15223): formula C44H89NO4, charge 0, mass 695.0; synonyms Ceramide-2' (Sphinganine:n-C26:0OH); reaction: NADPH + O2 + H+ + Ceramide-1 Sphinganine:n-C26:0) <=> H2O + NADP + Ceramide-2' Sphinganine:n-C26:0OH) (rxn09604)
phosphatidyl-1D-myo-inositol 3,4-bisphosphate, yeast-specific (cpd15284): formula C11H16O19P3R2, charge -3, mass 547.0; BiGG ptd134bp_SC; reaction: ATP + 0.01 phosphatidyl-1D-myo-3-inositol, yeast-specific <=> ADP + H+ + 0.01 phosphatidyl-1D-myo-inositol 3,4-bisphosphate, yeast-specific (rxn09541)
glycogen(n-1)branch (cpd15301): formula C24H42O21, charge 0, mass 666.0; reaction: Phosphate + branching glycogen <=> Glucose-1-phosphate + glycogen(n-1)branch (rxn10363)
Mannan(n-1) (cpd15305): formula C12H22O11, charge 0, mass 342.0
N-Methyltryptophan (cpd15389): formula C12H14N2O2, charge 0, mass 218.0; BiGG Nmtrp; reaction: H2O + O2 + N-Methyltryptophan <=> H2O2 + Formaldehyde + L-Tryptophan (rxn08965)
cyclopropane phosphatidylethanolamine dihexadec-9,10-cyclo-anoyl (cpd15433): formula C39H73NO8P, charge -1, mass 714.0; BiGG cpe160; reaction: 2 S-Adenosyl-L-methionine + phosphatidylethanolamine dihexadec-9enoyl <=> 2 S-Adenosyl-homocysteine + 3 H+ + cyclopropane phosphatidylethanolamine dihexadec-9,10-cyclo-anoyl (rxn08206)
cyclopropane phosphatidylethanolamine dioctadec-11,12-cyclo-anoyl (cpd15434): formula C43H81NO8P, charge -1, mass 770.0; synonyms cyclopropane phosphatidylethanolamine (dioctadec-11,12-cyclo-anoyl, n-C18:0 cyclo); BiGG cpe180; reaction: 2 S-Adenosyl-L-methionine + phosphatidylethanolamine dioctadec-11-enoyl <=> 2 S-Adenosyl-homocysteine + 3 H+ + cyclopropane phosphatidylethanolamine dioctadec-11,12-cyclo-anoyl (rxn08208)
cyclopropane phosphatidylglycerol dihexadec-9,10-cyclo-anoyl (cpd15435): formula C40H74O10P, charge -1, mass 745.0; BiGG cpg160; reaction: 2 S-Adenosyl-L-methionine + Phosphatidylglycerol dihexadec-9-enoyl <=> 2 S-Adenosyl-homocysteine + 2 H+ + cyclopropane phosphatidylglycerol dihexadec-9,10-cyclo-anoyl (rxn08207)